Organism: Pseudomonas aeruginosa PAO1
Location: Unknown
General function: iron-sulfur cluster assembly

## Gene Ontology
Process: iron-sulfur cluster assembly

Protein: conserved hypothetical protein (PA3808); also called yfhJ